Organism: Homo sapiens
Category: Drug Action

Compounds and other labels in the diagram:
Sulfadoxine

Pathway: Sulfadoxine Drug Metabolism Action Pathway (PW145366)